# The Orthoreovirus Fusion-associated Small Transmembrane (FAST) Family (TC 1.G.13)

Transporter Classification Database family. Class 1: Channels/Pores; subclass 1.G: Viral Fusion Pores.

The Orthoreovirus fusion-associated small transmembrane (FAST) proteins are dedicated cell-cell fusogens responsible for multinucleated syncytia formation, and are virulence determinants of the fusogenic reoviruses (Ciechonska et al. 2014). FAST proteins and enveloped viral fusogens have delineated steps involved in membrane fusion and pore formation which involves eventual pore expansion needed for syncytiogenesis. The 3-D NMR structure of a 32 aas active peptide of FAST p14 has been solved (Corcoran et al. 2004).

Ciechonska et al. 2014 reported that RNAi knockdown of annexin A1 (AX1) expression dramatically reduced both reptilian reovirus p14 and measles virus F and H protein- mediated pore expansion during syncytiogenesis, but had no effect on p14-induced pore formation. A similar effect was obtained by chelating intracellular calcium, which dramatically decreased syncytiogenesis in the absence of detectable effects on p14-induced pore formation. Co- immunoprecipitation revealed calcium-dependent interactions between AX1 and p14 or measles virus F and H proteins, and fluorescence resonance energy transfer (FRET) demonstrated calcium-dependent p14-AX1 interactions in cellulo. Furthermore, antibody inhibition of extracellular AX1 had no effect on p14-induced syncytium formation, but did impair cell-cell fusion mediated by the endogenous muscle cell fusion machinery in C2C12 mouse myoblasts. AX1 can therefore exert diverse, fusogen- specific effects on cell-cell fusion, functioning as an extracellular mediator of differentiation-dependent membrane fusion or as an intracellular promoter of post-fusion pore expansion and syncytium formation following viral-mediated cell-cell fusion.

Numerous enveloped viruses, and nonenveloped fusogenic orthoreoviruses, encode membrane fusion proteins that induce syncytium formation linked to viral pathogenicity. Ciechonska et al. 2014 identified intracellular calcium and annexin A1 (AX1) as key factors required for efficient pore expansion during syncytium formation mediated by the reptilian reovirus p14 and measles virus F and H fusion protein complexes. Involvement of intracellular AX1 in syncytiogenesis directly correlates with a requirement for intracellular calcium in p14-AX1 interactions and pore expansion, but not membrane fusion and pore formation. Lateral propagation of stable fusion pores leading to syncytiogenesis mediated by diverse viral fusogens is inhibited by promotion of positive membrane curvature in the outer leaflets of the lipid bilayer surrounding intercellular fusion pores. Positive membrane curvature is induced by lysophosopholipids (Ciechonska and Duncan 2014).

Reptilian reovirus is one of a limited number of nonenveloped viruses that are capable of inducingcell-cell fusion. A small, hydrophobic, basic, 125-amino-acid fusion protein encoded by the first open reading frame of a bicistronic viral mRNA is responsible for this fusion activity (Corcoran and Duncan 2004). Topological analysis revealed that p14 is a representative of a minor subset of integral membrane proteins, the type III proteins N(exoplasmic)/C(cytoplasmic) (N(exo)/C(cyt)), that lack a cleavable signal sequence and use an internal reverse signal-anchor sequence to direct membrane insertion and protein topology. This topology results in the unexpected, cotranslational translocation of the essential myristylated N-terminal domain of p14 across the cell membrane. The topology and structural motifs present in this reoviral membrane fusion protein accentuate the diversity and unusual properties of the FAST protein family (Corcoran and Duncan 2004).